axis elongation enabled by ctnnd1 (D. rerio)
Organism: Danio rerio
Type: Gene Ontology causal activity model
Gene products: ctnnd1

Activities:
1. activity of ctnnd1 [mutant phenotype: PMID 35706088]
   is causally upstream of or within axis elongation [mutant phenotype: PMID 35706088]